Pathway: pentose phosphate pathway
Organism: Shigella flexneri

Class: Carbohydrate degradation

Sub-pathway: D-ribose 5-phosphate from D-ribulose 5-phosphate (non-oxidative stage)
Step 1 of 1: Ribose-5-phosphate isomerase A, gene rpiA (SF2899), UniProt P0A7Z3, EC 5.3.1.6
  aldehydo-D-ribose 5-phosphate = D-ribulose 5-phosphate [RHEA:14657]
  Function: Catalyzes the reversible conversion of ribose-5-phosphate to ribulose 5-phosphate.
  Evidence for the pathway: by sequence model

Sub-pathway: D-glyceraldehyde 3-phosphate and beta-D-fructose 6-phosphate from D-ribose 5-phosphate and D-xylulose 5-phosphate (non-oxidative stage)
Step 2 of 3: Transaldolase A, gene talA (SF2506), UniProt Q83QM8, EC 2.2.1.2
  D-sedoheptulose 7-phosphate + D-glyceraldehyde 3-phosphate = D-erythrose 4-phosphate + beta-D-fructose 6-phosphate [RHEA:17053]
  Location: Cytoplasm
  Function: Transaldolase involved in the non-oxidative phase in the pentose phosphate pathway. Catalyzes the reversible conversion of sedoheptulose-7-phosphate and D-glyceraldehyde 3-phosphate into erythrose-4-phosphate and beta-D-fructose 6-phosphate. Transaldolase is important for the balance of metabolites in the pentose-phosphate pathway.
  Evidence for the pathway: by sequence model
Step 2 of 3: Transaldolase B, gene talB (SF0009), UniProt P0A872, EC 2.2.1.2
  D-sedoheptulose 7-phosphate + D-glyceraldehyde 3-phosphate = D-erythrose 4-phosphate + beta-D-fructose 6-phosphate [RHEA:17053]
  Location: Cytoplasm
  Evidence for the pathway: by sequence model

Sub-pathway: D-ribulose 5-phosphate from D-glucose 6-phosphate (oxidative stage)
Step 2 of 3: 6-phosphogluconolactonase, gene pgl (SF0888), UniProt Q83LP7, EC 3.1.1.31
  6-phospho-D-glucono-1,5-lactone + H2O = 6-phospho-D-gluconate + H(+) [RHEA:12556]
  Evidence for the pathway: by sequence model
Step 3 of 3: 6-phosphogluconate dehydrogenase, decarboxylating, gene gnd (SF2091), UniProt P37756, EC 1.1.1.44
  6-phospho-D-gluconate + NADP(+) = D-ribulose 5-phosphate + CO2 + NADPH [RHEA:10116]
  Function: Catalyzes the oxidative decarboxylation of 6-phosphogluconate to ribulose 5-phosphate and CO(2), with concomitant reduction of NADP to NADPH.
  Evidence for the pathway: by similarity
